Candidate Homo sapiens genes, from OCR of the figure and alias matching: IRS2, AKT1, MYH7

Caption: Comparative framework for the integrative analysis of cardiovascular phenotypes. Cardiovascular adaptation in two native species and a recent colonizer of the high-elevation QTP (Step 1) was examined using an integrative approach combining phenotypic data and gene expression analysis (Step 2), network analysis (Step 3), and functional assays (Step 4). The two native species, the White-rumped snowfinch (Onychostruthus taczanowskii, WR-snowfinch, dark blue) and Red-necked snowfinch (Pyrgilauda ruficollis, RN-snowfinch, light blue), belong to a lineage of snowfinches that have resided on the QTP for millions of years. In contrast, the low-elevation tree sparrow (Passer montanus, L-tree sparrow, gray) colonized the QTP much more recently, following the establishment of permanent agricultural settlements approximately 2,600 years ago (H-tree sparrow, green). Using this framework, we found that the two native species exhibit similar cardiovascular phenotypes and gene expression changes, which are highly distinct from those observed in the recent colonizer. A siRNA functional assay demonstrated that differential expression of key genes (AKT1 and IRS2) in a conserved regulatory pathway mediating cardiomyocyte hypertrophy underlies the major phenotypic differences between natives and colonizers
Paper: Divergent Cardiovascular Adaptations and Gene Regulation in High-Elevation Natives and Recent Colonizers of the Qinghai-Tibetan Plateau. Huishang She, et al. Mol Biol Evol. 2025 May;42(5). PMC12103977, F1
Pathway figure: Comparative framework for the integrative analysis of cardiovascular phenotypes
